A mathematical model

Component v_GK
  values: V_GK_min = 10 enzyme activity, Sgk = 8 millimolar, h_GK = 1.7
  v_GK = V_GK * (Glc / Sgk)^h_GK / (1 + (Glc / Sgk)^h_GK)
  V_GK = V_GK_min * dw_per_ml / min_to_sec
Component v_PFK
  values: V_PFK_min = 100 enzyme activity, Spfk = 4 millimolar, Sfba = 0.005 millimolar, Xpfk = 0.01 millimolar, hx = 2.5, alpha = 5, h_PFK = 2.5, h_act = 1
  v_PFK = V_PFK * (F6P / Spfk)^(h_PFK - (h_PFK - h_act) * FBP / Sfba / (1 + FBP / Sfba)) / ((F6P / Spfk)^(h_PFK - (h_PFK - h_act) * FBP / Sfba / (1 + FBP / Sfba)) + (1 + (FBP / Xpfk)^hx) / (1 + alpha^(h_PFK - (h_PFK - h_act) * FBP / Sfba / (1 + FBP / Sfba)) * (FBP / Xpfk)^hx))
  V_PFK = V_PFK_min * dw_per_ml / min_to_sec
Component v_FBA
  values: V_FBA_min = 25 enzyme activity, Qfba = 0.275 millimolar, Sfba = 0.005 millimolar, Pfba = 0.5 millimolar, Keq_FBA = 0.1 millimolar
  v_FBA = V_FBA * (FBP / Sfba - G3P * DHAP / (Pfba * Qfba * Keq_FBA)) / (1 + FBP / Sfba + DHAP / Qfba + G3P * DHAP / (Pfba * Qfba))
  V_FBA = V_FBA_min * dw_per_ml / min_to_sec
Component v_GAPDH
  values: V_GAPDH_min = 250 enzyme activity, Sgapdh = 0.005 millimolar
  v_GAPDH = V_GAPDH * G3P / (Sgapdh + G3P)
  V_GAPDH = V_GAPDH_min * dw_per_ml / min_to_sec
Component Glc
  Glc = 10
Component G6P_F6P
  values: G6P_F6P = 3.71728 millimolar
  d(G6P_F6P)/dtime = v_GK - v_PFK
Component F6P
  values: Keq_GPI = 0.3
  F6P = G6P_F6P * Keq_GPI / (1 + Keq_GPI)
Component FBP
  values: FBP = 0.00063612 millimolar
  d(FBP)/dtime = v_PFK - v_FBA
Component DHAP_G3P
  values: DHAP_G3P = 0.00262966 millimolar
  d(DHAP_G3P)/dtime = 2 * v_FBA - v_GAPDH
Component DHAP
  DHAP = DHAP_G3P - G3P
Component G3P
  values: Keq_TPI = 0.045455
  G3P = DHAP_G3P * Keq_TPI / (1 + Keq_TPI)
Component model_parameters
  values: min_to_sec = 60, dw_per_ml = 0.3333

This is A Model of Phosphofructokinase and Glycolytic Oscillations in the Pancreatic Beta-cell (CellML model, repository ModelEngineering/ExplorerSB).

Publication: PMID 12829470

This CellML model runs in OpenCell to replicate the published results (figure 3a). It was curated with help from the equivalent SBML model from the BioModels database (BIOMD0000000236).
ABSTRACT: We have constructed a model of the upper part of the glycolysis in the pancreatic beta-cell. The model comprises the enzymatic reactions from glucokinase to glyceraldehyde-3-phosphate dehydrogenase (GAPDH). Our results show, for a substantial part of the parameter space, an oscillatory behavior of the glycolysis for a large range of glucose concentrations. We show how the occurrence of oscillations depends on glucokinase, aldolase and/or GAPDH activities, and how the oscillation period depends on the phosphofructokinase activity. We propose that the ratio of glucokinase and aldolase and/or GAPDH activities are adequate as characteristics of the glucose responsiveness, rather than only the glucokinase activity. We also propose that the rapid equilibrium between different oligomeric forms of phosphofructokinase may reduce the oscillation period sensitivity to phosphofructokinase activity. Methodologically, we show that a satisfying description of phosphofructokinase kinetics can be achieved using the irreversible Hill equation with allosteric modifiers. We emphasize the use of parameter ranges rather than fixed values, and the use of operationally well-defined parameters in order for this methodology to be feasible. The theoretical results presented in this study apply to the study of insulin secretion mechanisms, since glycolytic oscillations have been proposed as a cause of oscillations in the ATP/ADP ratio which is linked to insulin secretion.
The original paper reference is cited below:
A Model of Phosphofructokinase and Glycolytic Oscillations in the Pancreatic Beta-cell, Pal O. Westermark and Anders Lansner, 2003, Biophysical Journal, 85, 126-139. PubMed ID: 12829470